MNXR172363: 3-oxo-5alpha-steroid 4-dehydrogenase (NADP(+))

Reaction: 11beta,17alpha,21-Trihydroxy-5alpha-pregnane-3,20-dione (MNXM1099843) + NADP(+) (MNXM5) = cortisol (MNXM730404) + NADPH (MNXM738702)
Not balanced or not checked.
EC numbers: 1.3.1.22 (3-oxo-5alpha-steroid 4-dehydrogenase (NADP(+)))

The same reaction in each source database:
- SABIO-RK 14505: H+ + NADPH + Cortisol = NADP+ + 11beta,17alpha,21-Trihydroxy-5alpha-pregnane-3,20-dione
